MNXR202133: reaction in the MetaNetX namespace

Reaction: UDP-alpha-D-galactose [side 1] + UDP-alpha-D-glucose [side 2] = UDP-alpha-D-galactose [side 2] + UDP-alpha-D-glucose [side 1]
Mass and charge balanced. Transport between compartments.
Compounds:
- UDP-alpha-D-galactose (MNXM1104754; chebi:66914), C15H22N2O17P2, charge -2, SMILES O=C1C=CN([C@@H]2O[C@H](COP(=O)([O-])OP(=O)([O-])O[C@H]3O[C@H](CO)[C@H](O)[C@H](O)[C@H]3O)[C@@H](O)[C@H]2O)C(=O)N1
- UDP-alpha-D-glucose (MNXM1364019; chebi:58885), C15H22N2O17P2, charge -2, SMILES O=C1C=CN([C@@H]2O[C@H](COP(=O)([O-])OP(=O)([O-])O[C@H]3O[C@H](CO)[C@@H](O)[C@H](O)[C@H]3O)[C@@H](O)[C@H]2O)C(=O)N1

The same reaction in each source database:
- Rhea 74615: UDP-alpha-D-galactose(in) + UDP-alpha-D-glucose(out) = UDP-alpha-D-galactose(out) + UDP-alpha-D-glucose(in)
